Organism: Homo sapiens
Source: PhosphoSitePlus regulatory sites

Modified sites with a known effect (3):
- S70 phosphorylation: QQLRRRPsLLSEFHP | function: intracellular localization | process: transcription, inhibited | protein binding: AR (induced) | note: increases nuclear translocation, inhibits transcription of PSA and NKX3.1 | PMID 23129261
- S1450 phosphorylation: TVRSRHTsVVSSGPS | function: protein conformation | process: transcription, induced | note: N-CoR misfolding, Flt3 derepression | PMID 23940660
- S2436 phosphorylation: SAQYETLsDSDD___ | function: protein stabilization; molecular association, regulation | process: carcinogenesis, induced; transcription, inhibited | other binding: DNA (induced) | note: needed for transcriptional repression of IP-10 protein | PMID 22675025

Protein: NCOR1 (nuclear receptor corepressor 1)
Protein type: Nuclear receptor co-regulator; Transcription, coactivator/corepressor
UniProt: O75376
